1-phosphatidyl-1D-myo-inositol 5-phosphate(3-)
Type: small molecule
Organism: Homo sapiens
Identifier: CHEBI:57795

Curated causal relations that act on it:
MTMR1 (Phosphatidylinositol-3-phosphate phosphatase MTMR1) up-regulates the quantity of 1-phosphatidyl-1D-myo-inositol 5-phosphate(3-) (small molecule) by chemical modification.
  Evidence (PMID 18429927; Homo sapiens): PtdIns(3,5)P2 can be dephosphorylated by the 3-phosphatase myotubularins (MTMs), leading to the production of PtdIns5P. Myotubularins also dephosphorylate PtdIns3P into PtdIns

1-phosphatidyl-1D-myo-inositol 3,5-bisphosphate(5-) (small molecule) up-regulates the quantity of 1-phosphatidyl-1D-myo-inositol 5-phosphate(3-) (small molecule) as its precursor.
  Evidence (PMID 18429927; Homo sapiens): PtdIns(3,5)P2 can be dephosphorylated by the 3-phosphatase myotubularins (MTMs), leading to the production of PtdIns5P. Myotubularins also dephosphorylate PtdIns3P into PtdIns

PIP4K2A (Phosphatidylinositol 5-phosphate 4-kinase type-2 alpha) down-regulates the quantity of 1-phosphatidyl-1D-myo-inositol 5-phosphate(3-) (small molecule) by chemical modification.
  Evidence (PMID 9367159; Homo sapiens): The enzymes that produce PtdIns-4,5-P2 in vitro fall into two related subfamilies (type I and type II PtdInsP-5-OH kinases, or PIP(5)Ks) based on their enzymatic properties and sequence similarities'. Here we have reinvestigated the substrate specificities of these enzymes. As expected, the type I enzyme phosphorylates PtdIns-4-P at the D-5 position of the inositol ring. Surprisingly, the type II enzyme, which is abundant in some tissues, phosphorylates PtdIns-5-P at the D-4 position, and thus should be considered as a 4-OH kinase, or PIP(4)K